One subsystem of RECON1, a genome-scale metabolic model of Homo sapiens: 36 reactions and 23 genes.

1. GlcN-acylPI mannosyltransferase, endoplasmic reticulum
   0.1 Dolichyl phosphate D-mannose, human liver homolog + Glucosaminyl-acylphosphatidylinositol → 0.1 Dolichol phosphate, human liver homolog + H+ + Mannosyl-glucosaminyl-acylphosphatidylinositiol (H2)  (endoplasmic reticulum)
   Genes: PIGM and PIGX

2. H2 phosphoethanolaminyl transferase, endoplasmic reticulum
   Mannosyl-glucosaminyl-acylphosphatidylinositiol (H2) + Phosphatidylethanolamine (homo sapiens) → Diacylglycerol (homo sapiens) + Phosphoethanolaminyl-mannosyl-glucosylaminyl-acylphosphatidylinositol (H5)  (endoplasmic reticulum)
   Genes: PIGN or PIGN

3. H5 mannosyltransferase, endoplasmic reticulum
   0.1 Dolichyl phosphate D-mannose, human liver homolog + Phosphoethanolaminyl-mannosyl-glucosylaminyl-acylphosphatidylinositol (H5) → 0.1 Dolichol phosphate, human liver homolog + H+ + (mannosyl),(phosphoethanolaminyl)-mannosyl-glucosylaminyl-acylphosphatidylinositol (B)  (endoplasmic reticulum)
   Genes: PIGV

4. B mannosyltransferase, endoplasmic reticulum
   0.1 Dolichyl phosphate D-mannose, human liver homolog + (mannosyl),(phosphoethanolaminyl)-mannosyl-glucosylaminyl-acylphosphatidylinositol (B) → 0.1 Dolichol phosphate, human liver homolog + H+ + (dimannosyl),(phosphoethanolaminyl)-mannosyl-glucosylaminyl-acylphosphatidylinositol (H6)  (endoplasmic reticulum)
   Genes: PIGB

5. H6 phosphoethanolaminyl transferase, endoplasmic reticulum
   (dimannosyl),(phosphoethanolaminyl)-mannosyl-glucosylaminyl-acylphosphatidylinositol (H6) + Phosphatidylethanolamine (homo sapiens) → Diacylglycerol (homo sapiens) + (phosphoethanolaminyl-dimannosyl),(phosphoethanolaminyl)-mannosyl-glucosaminyl-acylphosphatidylinositol (H7)  (endoplasmic reticulum)
   Genes: (PIGF and PIGO) or (PIGO and PIGF) or (PIGO and PIGF) or (PIGF and PIGO)

6. H7 phosphoethanolaminyl transferase, endoplasmic reticulum
   (phosphoethanolaminyl-dimannosyl),(phosphoethanolaminyl)-mannosyl-glucosaminyl-acylphosphatidylinositol (H7) + Phosphatidylethanolamine (homo sapiens) → Diacylglycerol (homo sapiens) + Glycophosphatidylinositol (GPI) anchor precursor (3-(phosphoethanolaminyl-mannosyl)-glucosaminyl-acylphosphatidylinositol) (H8)  (endoplasmic reticulum)
   Genes: (PIGF and PIGG) or (PIGF and PIGG)

7. H8 mannosyltransferase, endoplasmic reticulum
   0.1 Dolichyl phosphate D-mannose, human liver homolog + Glycophosphatidylinositol (GPI) anchor precursor (3-(phosphoethanolaminyl-mannosyl)-glucosaminyl-acylphosphatidylinositol) (H8) → 0.1 Dolichol phosphate, human liver homolog + H+ + M LPAREN em RPAREN 3gacpail hs r  (endoplasmic reticulum)
   Genes: PIGZ

8. M4A transamidase, endoplasmic reticulum
   M LPAREN em RPAREN 3gacpail hs r + Glycophosphatidylinositol (GPI)-anchored protein precursor → Glycophosphatidylinositol (GPI) signal sequence (C-terminal peptide) + M LPAREN em RPAREN 3gacpail prot hs r  (endoplasmic reticulum)
   Genes: GPAA1 and PIGU and PIGK and PIGS

9. H8 mannosyltransferase, endoplasmic reticulum
   0.1 Dolichyl phosphate D-mannose, human uterine homolog + Glycophosphatidylinositol (GPI) anchor precursor (3-(phosphoethanolaminyl-mannosyl)-glucosaminyl-acylphosphatidylinositol) (H8) → 0.1 Dolichol phosphate, human uterine homolog + H+ + M LPAREN em RPAREN 3gacpail hs r  (endoplasmic reticulum)
   Genes: PIGZ

10. H8 transamidase, endoplasmic reticulum
   Glycophosphatidylinositol (GPI) anchor precursor (3-(phosphoethanolaminyl-mannosyl)-glucosaminyl-acylphosphatidylinositol) (H8) + Glycophosphatidylinositol (GPI)-anchored protein precursor → Glycophosphatidylinositol (GPI)-anchored protein + Glycophosphatidylinositol (GPI) signal sequence (C-terminal peptide)  (endoplasmic reticulum)
   Genes: PIGT and PIGU and GPAA1 and PIGS and PIGK

11. Glycophosphatidylinositol (GPI) deacylase, endoplasmic reticulum
   Glycophosphatidylinositol (GPI)-anchored protein + H2O → Deacylated-glycophosphatidylinositol (GPI)-anchored protein + H+ + Hexadecanoate (n-C16:0)  (endoplasmic reticulum)
   Genes: PGAP1

12. H7 mannosyltransferase, endoplasmic reticulum
   0.1 Dolichyl phosphate D-mannose, human liver homolog + (phosphoethanolaminyl-dimannosyl),(phosphoethanolaminyl)-mannosyl-glucosaminyl-acylphosphatidylinositol (H7) → 0.1 Dolichol phosphate, human liver homolog + H+ + ({[(mannosyl),(phosphoethanolaminyl)]-dimannosyl},{phosphoethanolaminyl})-mannosyl-glucosaminyl-acylphosphatidylinositol (M4B)  (endoplasmic reticulum)
   Genes: PIGZ

13. M4B phosphoethanolaminyl transferase, endoplasmic reticulum
   ({[(mannosyl),(phosphoethanolaminyl)]-dimannosyl},{phosphoethanolaminyl})-mannosyl-glucosaminyl-acylphosphatidylinositol (M4B) + Phosphatidylethanolamine (homo sapiens) → Diacylglycerol (homo sapiens) + M LPAREN em RPAREN 3gacpail hs r  (endoplasmic reticulum)
   Genes: (PIGG and PIGF) or (PIGG and PIGF)

14. M4B transamidase, endoplasmic reticulum
   ({[(mannosyl),(phosphoethanolaminyl)]-dimannosyl},{phosphoethanolaminyl})-mannosyl-glucosaminyl-acylphosphatidylinositol (M4B) + Glycophosphatidylinositol (GPI)-anchored protein precursor → Glycophosphatidylinositol (GPI) signal sequence (C-terminal peptide) + ({[(mannosyl),(phosphoethanolaminyl)]-dimannosyl},{phosphoethanolaminyl})-mannosyl-glucosaminyl-acylphosphatidylinositol-Protein (M4B)  (endoplasmic reticulum)
   Genes: PIGT and PIGU and GPAA1 and PIGS and PIGK

15. H7 mannosyltransferase, endoplasmic reticulum
   0.1 Dolichyl phosphate D-mannose, human uterine homolog + (phosphoethanolaminyl-dimannosyl),(phosphoethanolaminyl)-mannosyl-glucosaminyl-acylphosphatidylinositol (H7) → 0.1 Dolichol phosphate, human uterine homolog + H+ + ({[(mannosyl),(phosphoethanolaminyl)]-dimannosyl},{phosphoethanolaminyl})-mannosyl-glucosaminyl-acylphosphatidylinositol (M4B)  (endoplasmic reticulum)
   Genes: PIGZ

16. H7' transamidase, endoplasmic reticulum
   (phosphoethanolaminyl-dimannosyl),(phosphoethanolaminyl)-mannosyl-glucosaminyl-acylphosphatidylinositol (H7) + Glycophosphatidylinositol (GPI)-anchored protein precursor → (phosphoethanolaminyl-dimannosyl),(phosphoethanolaminyl)-mannosyl-glucosaminyl-acylphosphatidylinositol + Glycophosphatidylinositol (GPI) signal sequence (C-terminal peptide)  (endoplasmic reticulum)
   Genes: PIGK and PIGS and GPAA1 and PIGU and PIGT

17. Glycophosphatidylinositol (GPI) deacylase, endoplasmic reticulum
   (phosphoethanolaminyl-dimannosyl),(phosphoethanolaminyl)-mannosyl-glucosaminyl-acylphosphatidylinositol + H2O → Deacylated-(phosphoethanolaminyl-dimannosyl),(phosphoethanolaminyl)-mannosyl-glucosaminyl-acylphosphatidylinositol + H+ + Hexadecanoate (n-C16:0)  (endoplasmic reticulum)
   Genes: PGAP1

18. H6 mannosyltransferase, endoplasmic reticulum
   0.1 Dolichyl phosphate D-mannose, human liver homolog + (dimannosyl),(phosphoethanolaminyl)-mannosyl-glucosylaminyl-acylphosphatidylinositol (H6) → 0.1 Dolichol phosphate, human liver homolog + H+ + (trimannosyl),(phosphoethanolaminyl)-mannosyl-glucosaminyl-acylphosphatidylinositol (M4C)  (endoplasmic reticulum)
   Genes: PIGZ

19. M4C phosphoethanolaminyl transferase, endoplasmic reticulum
   (trimannosyl),(phosphoethanolaminyl)-mannosyl-glucosaminyl-acylphosphatidylinositol (M4C) + Phosphatidylethanolamine (homo sapiens) → Diacylglycerol (homo sapiens) + ({[(mannosyl),(phosphoethanolaminyl)]-dimannosyl},{phosphoethanolaminyl})-mannosyl-glucosaminyl-acylphosphatidylinositol (M4B)  (endoplasmic reticulum)
   Genes: (PIGF and PIGO) or (PIGF and PIGO) or (PIGF and PIGO) or (PIGF and PIGO)

20. H6 mannosyltransferase, endoplasmic reticulum
   0.1 Dolichyl phosphate D-mannose, human uterine homolog + (dimannosyl),(phosphoethanolaminyl)-mannosyl-glucosylaminyl-acylphosphatidylinositol (H6) → 0.1 Dolichol phosphate, human uterine homolog + H+ + (trimannosyl),(phosphoethanolaminyl)-mannosyl-glucosaminyl-acylphosphatidylinositol (M4C)  (endoplasmic reticulum)
   Genes: PIGZ

21. B mannosyltransferase, endoplasmic reticulum
   0.1 Dolichyl phosphate D-mannose, human uterine homolog + (mannosyl),(phosphoethanolaminyl)-mannosyl-glucosylaminyl-acylphosphatidylinositol (B) → 0.1 Dolichol phosphate, human uterine homolog + H+ + (dimannosyl),(phosphoethanolaminyl)-mannosyl-glucosylaminyl-acylphosphatidylinositol (H6)  (endoplasmic reticulum)
   Genes: PIGB

22. H5 mannosyltransferase, endoplasmic reticulum
   0.1 Dolichyl phosphate D-mannose, human uterine homolog + Phosphoethanolaminyl-mannosyl-glucosylaminyl-acylphosphatidylinositol (H5) → 0.1 Dolichol phosphate, human uterine homolog + H+ + (mannosyl),(phosphoethanolaminyl)-mannosyl-glucosylaminyl-acylphosphatidylinositol (B)  (endoplasmic reticulum)
   Genes: PIGV

23. H2 mannosyltransferase, endoplasmic reticulum
   0.1 Dolichyl phosphate D-mannose, human liver homolog + Mannosyl-glucosaminyl-acylphosphatidylinositiol (H2) → 0.1 Dolichol phosphate, human liver homolog + H+ + Dimannosyl-glucosaminyl-acylphosphatidylinositol (H3)  (endoplasmic reticulum)
   Genes: PIGV

24. H3 phosphoethanolaminyl transferase, endoplasmic reticulum
   Dimannosyl-glucosaminyl-acylphosphatidylinositol (H3) + Phosphatidylethanolamine (homo sapiens) → Diacylglycerol (homo sapiens) + (mannosyl),(phosphoethanolaminyl)-mannosyl-glucosylaminyl-acylphosphatidylinositol (B)  (endoplasmic reticulum)
   Genes: PIGN or PIGN

25. H3 mannosyltransferase, endoplasmic reticulum
   0.1 Dolichyl phosphate D-mannose, human liver homolog + Dimannosyl-glucosaminyl-acylphosphatidylinositol (H3) → 0.1 Dolichol phosphate, human liver homolog + H+ + Trimannosyl-glucosaminyl-acylphosphatidylinositol (H4)  (endoplasmic reticulum)
   Genes: PIGB

26. H4 phosphoethanolaminyl transferase, endoplasmic reticulum
   Trimannosyl-glucosaminyl-acylphosphatidylinositol (H4) + Phosphatidylethanolamine (homo sapiens) → Diacylglycerol (homo sapiens) + Phosphoethanolaminyl-trimannosyl-glucosaminyl-acylphosphatidylinositol (H6')  (endoplasmic reticulum)
   Genes: (PIGF and PIGO) or (PIGO and PIGF) or (PIGF and PIGO) or (PIGF and PIGO)

27. H6' phosphoethanolaminyl transferase, endoplasmic reticulum
   Phosphoethanolaminyl-trimannosyl-glucosaminyl-acylphosphatidylinositol (H6') + Phosphatidylethanolamine (homo sapiens) → Diacylglycerol (homo sapiens) + (phosphoethanolaminyl-mannosyl),(phosphoethanolaminyl)-dimannosyl-glucosaminyl-acylphosphatidylinositol (H7')  (endoplasmic reticulum)
   Genes: (PIGF and PIGG) or (PIGG and PIGF)

28. H7' phosphoethanolaminyl transferase, endoplasmic reticulum
   (phosphoethanolaminyl-mannosyl),(phosphoethanolaminyl)-dimannosyl-glucosaminyl-acylphosphatidylinositol (H7') + Phosphatidylethanolamine (homo sapiens) → Diacylglycerol (homo sapiens) + Glycophosphatidylinositol (GPI) anchor precursor (3-(phosphoethanolaminyl-mannosyl)-glucosaminyl-acylphosphatidylinositol) (H8)  (endoplasmic reticulum)
   Genes: PIGN or PIGN

29. H6' phosphoethanolaminyl transferase, endoplasmic reticulum
   Phosphoethanolaminyl-trimannosyl-glucosaminyl-acylphosphatidylinositol (H6') + Phosphatidylethanolamine (homo sapiens) → Diacylglycerol (homo sapiens) + (phosphoethanolaminyl-dimannosyl),(phosphoethanolaminyl)-mannosyl-glucosaminyl-acylphosphatidylinositol (H7)  (endoplasmic reticulum)
   Genes: PIGN or PIGN

30. H4 phosphoethanolaminyl transferase, endoplasmic reticulum
   Trimannosyl-glucosaminyl-acylphosphatidylinositol (H4) + Phosphatidylethanolamine (homo sapiens) → Diacylglycerol (homo sapiens) + (dimannosyl),(phosphoethanolaminyl)-mannosyl-glucosylaminyl-acylphosphatidylinositol (H6)  (endoplasmic reticulum)
   Genes: PIGN or PIGN

31. H3 mannosyltransferase, endoplasmic reticulum
   0.1 Dolichyl phosphate D-mannose, human uterine homolog + Dimannosyl-glucosaminyl-acylphosphatidylinositol (H3) → 0.1 Dolichol phosphate, human uterine homolog + H+ + Trimannosyl-glucosaminyl-acylphosphatidylinositol (H4)  (endoplasmic reticulum)
   Genes: PIGB

32. H2 mannosyltransferase, endoplasmic reticulum
   0.1 Dolichyl phosphate D-mannose, human uterine homolog + Mannosyl-glucosaminyl-acylphosphatidylinositiol (H2) → 0.1 Dolichol phosphate, human uterine homolog + H+ + Dimannosyl-glucosaminyl-acylphosphatidylinositol (H3)  (endoplasmic reticulum)
   Genes: PIGV

33. GlcN-acylPI mannosyltransferase, endoplasmic reticulum
   0.1 Dolichyl phosphate D-mannose, human uterine homolog + Glucosaminyl-acylphosphatidylinositol → 0.1 Dolichol phosphate, human uterine homolog + H+ + Mannosyl-glucosaminyl-acylphosphatidylinositiol (H2)  (endoplasmic reticulum)
   Genes: PIGX and PIGM

34. Phosphatidylinositol N-acetylglucosaminyltransferase
   Phosphatidylinositol (homo sapiens) + UDP-N-acetyl-D-glucosamine → N-Acetyl-D-glucosaminylphosphatidylinositol + H+ + UDP  (cytosol)
   Genes: (PIGH and PIGP and PIGQ and PIGA and DPM2 and PIGC) or (PIGA and PIGC and DPM2 and PIGH and PIGP and PIGQ) or (PIGA and PIGC and PIGQ and DPM2 and PIGP and PIGH) or (DPM2 and PIGC and PIGQ and PIGA and PIGH and PIGP) or (PIGH and PIGQ and PIGP and DPM2 and PIGC and PIGA) or (PIGP and PIGH and PIGC and DPM2 and PIGA and PIGQ) or (PIGC and DPM2 and PIGA and PIGQ and PIGH and PIGP) or (PIGH and PIGP and PIGQ and PIGC and DPM2 and PIGA) or (PIGH and PIGQ and PIGP and PIGC and DPM2 and PIGA) or (PIGH and PIGQ and PIGP and DPM2 and PIGC and PIGA) or (PIGH and PIGQ and PIGP and DPM2 and PIGC and PIGA) or (PIGA and DPM2 and PIGC and PIGH and PIGP and PIGQ) or (PIGH and PIGP and DPM2 and PIGC and PIGQ and PIGA) or (PIGC and DPM2 and PIGA and PIGQ and PIGP and PIGH) or (PIGP and PIGA and PIGH and PIGQ and PIGC and DPM2) or (PIGQ and PIGC and DPM2 and PIGA and PIGH and PIGP) or (PIGP and PIGH and PIGA and DPM2 and PIGC and PIGQ) or (DPM2 and PIGA and PIGC and PIGQ and PIGH and PIGP) or (PIGP and PIGH and PIGQ and PIGC and PIGA and DPM2) or (PIGP and PIGH and PIGA and PIGQ and PIGC and DPM2) or (PIGA and PIGH and PIGP and PIGC and PIGQ and DPM2) or (PIGP and PIGH and PIGQ and PIGA and DPM2 and PIGC) or (PIGH and PIGP and PIGQ and DPM2 and PIGA and PIGC) or (PIGP and PIGH and PIGQ and PIGA and PIGC and DPM2) or (DPM2 and PIGC and PIGH and PIGA and PIGQ and PIGP) or (PIGA and PIGC and DPM2 and PIGQ and PIGH and PIGP) or (PIGQ and DPM2 and PIGC and PIGA and PIGH and PIGP) or (PIGP and PIGH and DPM2 and PIGC and PIGA and PIGQ) or (PIGC and DPM2 and PIGA and PIGQ and PIGP and PIGH) or (PIGA and PIGH and PIGQ and PIGP and PIGC and DPM2) or (PIGA and PIGH and PIGP and PIGQ and PIGC and DPM2) or (DPM2 and PIGC and PIGA and PIGQ and PIGH and PIGP) or (PIGA and PIGQ and PIGC and DPM2 and PIGP and PIGH) or (PIGP and PIGH and PIGC and DPM2 and PIGQ and PIGA) or (PIGA and PIGQ and PIGH and PIGP and PIGC and DPM2) or (PIGH and PIGQ and PIGP and PIGA and PIGC and DPM2) or (DPM2 and PIGQ and PIGC and PIGA and PIGP and PIGH) or (PIGA and PIGQ and PIGC and DPM2 and PIGH and PIGP) or (DPM2 and PIGQ and PIGC and PIGA and PIGP and PIGH) or (PIGA and PIGC and DPM2 and PIGP and PIGQ and PIGH) or (DPM2 and PIGC and PIGA and PIGQ and PIGP and PIGH) or (PIGA and PIGH and PIGP and DPM2 and PIGQ and PIGC) or (PIGQ and PIGP and PIGH and PIGA and PIGC and DPM2) or (PIGC and DPM2 and PIGQ and PIGA and PIGH and PIGP) or (PIGA and PIGP and PIGH and PIGQ and PIGC and DPM2) or (PIGH and PIGQ and PIGP and PIGA and DPM2 and PIGC) or (PIGA and PIGH and PIGP and PIGQ and PIGC and DPM2) or (DPM2 and PIGC and PIGQ and PIGA and PIGP and PIGH) or (PIGA and PIGC and DPM2 and PIGQ and PIGH and PIGP) or (DPM2 and PIGQ and PIGC and PIGP and PIGH and PIGA) or (PIGH and PIGP and PIGQ and PIGA and DPM2 and PIGC) or (PIGQ and DPM2 and PIGC and PIGP and PIGA and PIGH) or (PIGP and PIGH and PIGQ and DPM2 and PIGA and PIGC) or (PIGC and PIGA and PIGQ and DPM2 and PIGH and PIGP) or (DPM2 and PIGC and PIGA and PIGQ and PIGH and PIGP) or (PIGH and PIGP and PIGA and PIGQ and PIGC and DPM2) or (PIGH and PIGP and DPM2 and PIGA and PIGC and PIGQ) or (PIGQ and PIGA and PIGP and PIGH and DPM2 and PIGC) or (PIGP and PIGH and PIGQ and PIGA and DPM2 and PIGC) or (PIGA and PIGQ and PIGC and DPM2 and PIGP and PIGH) or (PIGH and PIGP and PIGA and PIGQ and PIGC and DPM2) or (DPM2 and PIGQ and PIGC and PIGA and PIGH and PIGP) or (PIGA and PIGC and DPM2 and PIGP and PIGH and PIGQ) or (PIGC and DPM2 and PIGQ and PIGA and PIGH and PIGP) or (PIGH and PIGA and PIGP and PIGC and DPM2 and PIGQ) or (PIGC and DPM2 and PIGP and PIGA and PIGQ and PIGH) or (PIGC and PIGA and DPM2 and PIGP and PIGH and PIGQ) or (DPM2 and PIGA and PIGC and PIGQ and PIGP and PIGH) or (PIGQ and PIGA and DPM2 and PIGC and PIGH and PIGP) or (PIGH and PIGP and PIGC and PIGQ and PIGA and DPM2) or (PIGA and DPM2 and PIGC and PIGQ and PIGH and PIGP) or (PIGP and PIGH and PIGC and DPM2 and PIGA and PIGQ)

35. N-acetylglucosaminylphosphatidylinositol deacetylase, EC 3.5.1.89
   N-Acetyl-D-glucosaminylphosphatidylinositol + H2O → Acetate + D-glucosaminylphosphatidylinositol  (cytosol)
   Genes: PIGL

36. Glucosaminylphosphatidyl inositol acetyltransferase
   D-glucosaminylphosphatidylinositol + Palmitoyl-CoA (n-C16:0CoA) → CoA + Glucosaminyl-acylphosphatidylinositol  (cytosol)
   Genes: PIGW

Subsystem: Glycosylphosphatidylinositol (GPI)-anchor biosynthesis